Organism: Homo sapiens

Receptors in cell-cell communication lists:
- ABCB1 (ATP-dependent translocase ABCB1): listed by MetaLinksDB; metabolite inhibition; score 700
- ABCC3 (ATP-binding cassette sub-family C member 3): listed by MetaLinksDB; metabolite activation; score 700
- ADRB2 (Beta-2 adrenergic receptor): listed by MetaLinksDB; metabolite activation; score 700
- AR (Androgen receptor): listed by MetaLinksDB; metabolite binding; score 493
- ESR1 (Estrogen receptor): listed by MetaLinksDB; metabolite binding; score 388
- ESR2 (Estrogen receptor beta): listed by MetaLinksDB; metabolite binding; score 300
- ESRRA (Steroid hormone receptor ERR1): listed by MetaLinksDB; metabolite binding; score 300
- ESRRB (Steroid hormone receptor ERR2): listed by MetaLinksDB; metabolite binding; score 300
- ESRRG (Estrogen-related receptor gamma): listed by MetaLinksDB; metabolite binding; score 300
- HNF4A (Hepatocyte nuclear factor 4-alpha): listed by MetaLinksDB; metabolite activation; score 700
- HTR3A (5-hydroxytryptamine receptor 3A): listed by MetaLinksDB; metabolite inhibition; score 700
- NR0B1 (Nuclear receptor subfamily 0 group B member 1): listed by MetaLinksDB; metabolite binding; score 856
- NR0B2 (Nuclear receptor subfamily 0 group B member 2): listed by MetaLinksDB; metabolite binding; score 300
- NR1H2 (Oxysterols receptor LXR-beta): listed by MetaLinksDB; metabolite binding; score 300
- NR1H3 (Oxysterols receptor LXR-alpha): listed by MetaLinksDB; metabolite binding; score 388
- NR1H4 (Bile acid receptor): listed by MetaLinksDB; metabolite binding; score 300
- NR1I2 (Nuclear receptor subfamily 1 group I member 2): listed by MetaLinksDB; metabolite binding; score 784; metabolite activation
- NR1I3 (Nuclear receptor subfamily 1 group I member 3): listed by MetaLinksDB; metabolite binding; score 784; metabolite inhibition
- NR2C1 (Nuclear receptor subfamily 2 group C member 1): listed by MetaLinksDB; metabolite binding; score 300
- NR2C2 (Nuclear receptor subfamily 2 group C member 2): listed by MetaLinksDB; metabolite binding; score 388
- NR2E1 (Nuclear receptor subfamily 2 group E member 1): listed by MetaLinksDB; metabolite binding; score 300
- NR2F1 (COUP transcription factor 1): listed by MetaLinksDB; metabolite binding; score 388
- NR2F2 (COUP transcription factor 2): listed by MetaLinksDB; metabolite binding; score 300
- NR2F6 (Nuclear receptor subfamily 2 group F member 6): listed by MetaLinksDB; metabolite binding; score 300
- NR3C1 (Glucocorticoid receptor): listed by MetaLinksDB; metabolite binding; score 998; metabolite activation
- NR3C2 (Mineralocorticoid receptor): listed by MetaLinksDB; metabolite binding; score 968; metabolite activation
- NR6A1 (Nuclear receptor subfamily 6 group A member 1): listed by MetaLinksDB; metabolite binding; score 454
- PGR (Progesterone receptor): listed by MetaLinksDB; metabolite binding; score 396
- PPARD (Peroxisome proliferator-activated receptor delta): listed by MetaLinksDB; metabolite binding; score 388
- PPARG (Peroxisome proliferator-activated receptor gamma): listed by MetaLinksDB; metabolite binding; score 445
- RARA (Retinoic acid receptor alpha): listed by MetaLinksDB; metabolite binding; score 388
- RARB (Retinoic acid receptor beta): listed by MetaLinksDB; metabolite binding; score 300
- RARG (Retinoic acid receptor gamma): listed by MetaLinksDB; metabolite binding; score 300
- RXRA (Retinoic acid receptor RXR-alpha): listed by MetaLinksDB; metabolite binding; score 388
- RXRB (Retinoic acid receptor RXR-beta): listed by MetaLinksDB; metabolite binding; score 300
- RXRG (Retinoic acid receptor RXR-gamma): listed by MetaLinksDB; metabolite binding; score 300
- THRA (Thyroid hormone receptor alpha): listed by MetaLinksDB; metabolite binding; score 300
- THRB (Thyroid hormone receptor beta): listed by MetaLinksDB; metabolite binding; score 300
- VDR (Vitamin D3 receptor): listed by MetaLinksDB; metabolite binding; score 388

Ligand: Dexamethasone